(3R)-3-hydroxy-cerotoyl-CoA (cpd24269) in ModelSEED biochemistry

formula C47H82N7O18P3S, charge -4, mass 1161.0; SMILES CCCCCCCCCCCCCCCCCCCCCCC[C@@H](O)CC(=O)SCCNC(=O)CCNC(=O)[C@H](O)C(C)(C)COP(=O)([O-])OP(=O)([O-])OC[C@H]1O[C@@H](n2cnc3c(N)ncnc32)[C@H](O)[C@@H]1OP(=O)([O-])[O-]; InChIKey GBMJOTOUUWGTIA-CSLACTSSSA-J

Synonyms: (3R)-3-hydroxycerotoyl-CoA; (3R)-hydroxyhexacosanoyl-CoA; (R)-3-OH-C26:0-CoA(4-); (R)-3-hydroxycerotoyl-CoA(4-); (R)-3-hydroxycerotoyl-coenzyme A(4-); (R)-3-hydroxyhexacosanoyl-coenzyme A(4-); 3'-phosphonatoadenosine 5'-{3-[(3R)-3-hydroxy-4-({3-[(2-{[(3R)-3-hydroxyhexacosanoyl]sulfanyl}ethyl)amino]-3-oxopropyl}amino)-2,2-dimethyl-4-oxobutyl] diphosphate}

MetaCyc CPD-14278; ChEBI 76378

Consumed in:
- (3R)-3-hydroxy-cerotoyl-CoA <=> H2O + (2E)-cerotenoyl-CoA (rxn22100, EC 4.2.1.-, 4.2.1.119)
- NADP + (3R)-3-hydroxy-cerotoyl-CoA <=> NADPH + H+ + 3-oxo-cerotoyl-CoA (rxn23536, EC 1.1.1.-)